Organism: Homo sapiens

Regulation collected from pathway and interaction resources:
- BIRC6+RPS27A complex activates [this gene product] [SIGNOR; PMID 34199813]
- BIRC6+UBA52 complex activates [this gene product] [SIGNOR; PMID 34199813]
- BIRC6+UBB complex activates [this gene product] [SIGNOR; PMID 34199813]
- BIRC6+UBC complex activates [this gene product] [SIGNOR; PMID 34199813]
- LIMK1 (LIM domain kinase 1) acts on [this gene product] [HPRD, PhosphoPoint; PMID 10431247]
- RPS27A+UBE2A complex activates [this gene product] [SIGNOR; PMID 34199813]
- RPS27A+UBE2B complex activates [this gene product] [SIGNOR; PMID 34199813]
- RPS27A+UBE2C complex activates [this gene product] [SIGNOR; PMID 34199813]
- RPS27A+UBE2D1 complex activates [this gene product] [SIGNOR; PMID 34199813]
- RPS27A+UBE2D2 complex activates [this gene product] [SIGNOR; PMID 34199813]
- RPS27A+UBE2D3 complex activates [this gene product] [SIGNOR; PMID 34199813]
- RPS27A+UBE2D4 complex activates [this gene product] [SIGNOR; PMID 34199813]
- RPS27A+UBE2E1 complex activates [this gene product] [SIGNOR; PMID 34199813]
- RPS27A+UBE2E2 complex activates [this gene product] [SIGNOR; PMID 34199813]
- RPS27A+UBE2E3 complex activates [this gene product] [SIGNOR; PMID 34199813]
- RPS27A+UBE2G1 complex activates [this gene product] [SIGNOR; PMID 34199813]
- RPS27A+UBE2G2 complex activates [this gene product] [SIGNOR; PMID 34199813]
- RPS27A+UBE2H complex activates [this gene product] [SIGNOR; PMID 34199813]
- RPS27A+UBE2I complex activates [this gene product] [SIGNOR; PMID 34199813]
- RPS27A+UBE2J1 complex activates [this gene product] [SIGNOR; PMID 34199813]
- RPS27A+UBE2J2 complex activates [this gene product] [SIGNOR; PMID 34199813]
- RPS27A+UBE2K complex activates [this gene product] [SIGNOR; PMID 34199813]
- RPS27A+UBE2L3 complex activates [this gene product] [SIGNOR; PMID 34199813]
- RPS27A+UBE2L5 complex activates [this gene product] [SIGNOR; PMID 34199813]
- RPS27A+UBE2L6 complex activates [this gene product] [SIGNOR; PMID 34199813]
- RPS27A+UBE2M complex activates [this gene product] [SIGNOR; PMID 34199813]
- RPS27A+UBE2N complex activates [this gene product] [SIGNOR; PMID 34199813]
- RPS27A+UBE2NL complex activates [this gene product] [SIGNOR; PMID 34199813]
- RPS27A+UBE2Q1 complex activates [this gene product] [SIGNOR; PMID 34199813]
- RPS27A+UBE2Q2 complex activates [this gene product] [SIGNOR; PMID 34199813]
- RPS27A+UBE2R2 complex activates [this gene product] [SIGNOR; PMID 34199813]
- RPS27A+UBE2S complex activates [this gene product] [SIGNOR; PMID 34199813]
- RPS27A+UBE2T complex activates [this gene product] [SIGNOR; PMID 34199813]
- RPS27A+UBE2U complex activates [this gene product] [SIGNOR; PMID 34199813]
- RPS27A+UBE2V1 complex activates [this gene product] [SIGNOR; PMID 34199813]
- RPS27A+UBE2V2 complex activates [this gene product] [SIGNOR; PMID 34199813]
- RPS27A+UBE2W complex activates [this gene product] [SIGNOR; PMID 34199813]
- RPS27A+UBE2Z complex activates [this gene product] [SIGNOR; PMID 34199813]
- UBA52+UBE2A complex activates [this gene product] [SIGNOR; PMID 34199813]
- UBA52+UBE2B complex activates [this gene product] [SIGNOR; PMID 34199813]
- UBA52+UBE2C complex activates [this gene product] [SIGNOR; PMID 34199813]
- UBA52+UBE2D1 complex activates [this gene product] [SIGNOR; PMID 34199813]
- UBA52+UBE2D2 complex activates [this gene product] [SIGNOR; PMID 34199813]
- UBA52+UBE2D3 complex activates [this gene product] [SIGNOR; PMID 34199813]
- UBA52+UBE2D4 complex activates [this gene product] [SIGNOR; PMID 34199813]
- UBA52+UBE2E1 complex activates [this gene product] [SIGNOR; PMID 34199813]
- UBA52+UBE2E2 complex activates [this gene product] [SIGNOR; PMID 34199813]
- UBA52+UBE2E3 complex activates [this gene product] [SIGNOR; PMID 34199813]
- UBA52+UBE2G1 complex activates [this gene product] [SIGNOR; PMID 34199813]
- UBA52+UBE2G2 complex activates [this gene product] [SIGNOR; PMID 34199813]
- UBA52+UBE2H complex activates [this gene product] [SIGNOR; PMID 34199813]
- UBA52+UBE2I complex activates [this gene product] [SIGNOR; PMID 34199813]
- UBA52+UBE2J1 complex activates [this gene product] [SIGNOR; PMID 34199813]
- UBA52+UBE2J2 complex activates [this gene product] [SIGNOR; PMID 34199813]
- UBA52+UBE2K complex activates [this gene product] [SIGNOR; PMID 34199813]
- UBA52+UBE2L3 complex activates [this gene product] [SIGNOR; PMID 34199813]
- UBA52+UBE2L5 complex activates [this gene product] [SIGNOR; PMID 34199813]
- UBA52+UBE2L6 complex activates [this gene product] [SIGNOR; PMID 34199813]
- UBA52+UBE2M complex activates [this gene product] [SIGNOR; PMID 34199813]
- UBA52+UBE2N complex activates [this gene product] [SIGNOR; PMID 34199813]
- UBA52+UBE2NL complex activates [this gene product] [SIGNOR; PMID 34199813]
- UBA52+UBE2Q1 complex activates [this gene product] [SIGNOR; PMID 34199813]
- UBA52+UBE2Q2 complex activates [this gene product] [SIGNOR; PMID 34199813]
- UBA52+UBE2R2 complex activates [this gene product] [SIGNOR; PMID 34199813]
- UBA52+UBE2S complex activates [this gene product] [SIGNOR; PMID 34199813]
- UBA52+UBE2T complex activates [this gene product] [SIGNOR; PMID 34199813]
- UBA52+UBE2U complex activates [this gene product] [SIGNOR; PMID 34199813]
- UBA52+UBE2V1 complex activates [this gene product] [SIGNOR; PMID 34199813]
- UBA52+UBE2V2 complex activates [this gene product] [SIGNOR; PMID 34199813]
- UBA52+UBE2W complex activates [this gene product] [SIGNOR; PMID 34199813]
- UBA52+UBE2Z complex activates [this gene product] [SIGNOR; PMID 34199813]
- UBB+UBE2A complex activates [this gene product] [SIGNOR; PMID 34199813]
- UBB+UBE2B complex activates [this gene product] [SIGNOR; PMID 34199813]
- UBB+UBE2C complex activates [this gene product] [SIGNOR; PMID 34199813]
- UBB+UBE2D1 complex activates [this gene product] [SIGNOR; PMID 34199813]
- UBB+UBE2D2 complex activates [this gene product] [SIGNOR; PMID 34199813]
- UBB+UBE2D3 complex activates [this gene product] [SIGNOR; PMID 34199813]
- UBB+UBE2D4 complex activates [this gene product] [SIGNOR; PMID 34199813]
- UBB+UBE2E1 complex activates [this gene product] [SIGNOR; PMID 34199813]
- UBB+UBE2E2 complex activates [this gene product] [SIGNOR; PMID 34199813]
- UBB+UBE2E3 complex activates [this gene product] [SIGNOR; PMID 34199813]
- UBB+UBE2G1 complex activates [this gene product] [SIGNOR; PMID 34199813]
- UBB+UBE2G2 complex activates [this gene product] [SIGNOR; PMID 34199813]
- UBB+UBE2H complex activates [this gene product] [SIGNOR; PMID 34199813]
- UBB+UBE2I complex activates [this gene product] [SIGNOR; PMID 34199813]
- UBB+UBE2J1 complex activates [this gene product] [SIGNOR; PMID 34199813]
- UBB+UBE2J2 complex activates [this gene product] [SIGNOR; PMID 34199813]
- UBB+UBE2K complex activates [this gene product] [SIGNOR; PMID 34199813]
- UBB+UBE2L3 complex activates [this gene product] [SIGNOR; PMID 34199813]
- UBB+UBE2L5 complex activates [this gene product] [SIGNOR; PMID 34199813]
- UBB+UBE2L6 complex activates [this gene product] [SIGNOR; PMID 34199813]
- UBB+UBE2M complex activates [this gene product] [SIGNOR; PMID 34199813]
- UBB+UBE2N complex activates [this gene product] [SIGNOR; PMID 34199813]
- UBB+UBE2NL complex activates [this gene product] [SIGNOR; PMID 34199813]
- UBB+UBE2Q1 complex activates [this gene product] [SIGNOR; PMID 34199813]
- UBB+UBE2Q2 complex activates [this gene product] [SIGNOR; PMID 34199813]
- UBB+UBE2R2 complex activates [this gene product] [SIGNOR; PMID 34199813]
- UBB+UBE2S complex activates [this gene product] [SIGNOR; PMID 34199813]
- UBB+UBE2T complex activates [this gene product] [SIGNOR; PMID 34199813]
- UBB+UBE2U complex activates [this gene product] [SIGNOR; PMID 34199813]
- UBB+UBE2V1 complex activates [this gene product] [SIGNOR; PMID 34199813]
- UBB+UBE2V2 complex activates [this gene product] [SIGNOR; PMID 34199813]
- UBB+UBE2W complex activates [this gene product] [SIGNOR; PMID 34199813]
- UBB+UBE2Z complex activates [this gene product] [SIGNOR; PMID 34199813]
- UBC+UBE2A complex activates [this gene product] [SIGNOR; PMID 34199813]
- UBC+UBE2B complex activates [this gene product] [SIGNOR; PMID 34199813]
- UBC+UBE2C complex activates [this gene product] [SIGNOR; PMID 34199813]
- UBC+UBE2D1 complex activates [this gene product] [SIGNOR; PMID 34199813]
- UBC+UBE2D2 complex activates [this gene product] [SIGNOR; PMID 34199813]
- UBC+UBE2D3 complex activates [this gene product] [SIGNOR; PMID 34199813]
- UBC+UBE2D4 complex activates [this gene product] [SIGNOR; PMID 34199813]
- UBC+UBE2E1 complex activates [this gene product] [SIGNOR; PMID 34199813]
- UBC+UBE2E2 complex activates [this gene product] [SIGNOR; PMID 34199813]
- UBC+UBE2E3 complex activates [this gene product] [SIGNOR; PMID 34199813]
- UBC+UBE2G1 complex activates [this gene product] [SIGNOR; PMID 34199813]
- UBC+UBE2G2 complex activates [this gene product] [SIGNOR; PMID 34199813]
- UBC+UBE2H complex activates [this gene product] [SIGNOR; PMID 34199813]
- UBC+UBE2I complex activates [this gene product] [SIGNOR; PMID 34199813]
- UBC+UBE2J1 complex activates [this gene product] [SIGNOR; PMID 34199813]
- UBC+UBE2J2 complex activates [this gene product] [SIGNOR; PMID 34199813]
- UBC+UBE2K complex activates [this gene product] [SIGNOR; PMID 34199813]
- UBC+UBE2L3 complex activates [this gene product] [SIGNOR; PMID 34199813]
- UBC+UBE2L5 complex activates [this gene product] [SIGNOR; PMID 34199813]
- UBC+UBE2L6 complex activates [this gene product] [SIGNOR; PMID 34199813]
- UBC+UBE2M complex activates [this gene product] [SIGNOR; PMID 34199813]
- UBC+UBE2N complex activates [this gene product] [SIGNOR; PMID 34199813]
- UBC+UBE2NL complex activates [this gene product] [SIGNOR; PMID 34199813]
- UBC+UBE2Q1 complex activates [this gene product] [SIGNOR; PMID 34199813]
- UBC+UBE2Q2 complex activates [this gene product] [SIGNOR; PMID 34199813]
- UBC+UBE2R2 complex activates [this gene product] [SIGNOR; PMID 34199813]
- UBC+UBE2S complex activates [this gene product] [SIGNOR; PMID 34199813]
- UBC+UBE2T complex activates [this gene product] [SIGNOR; PMID 34199813]
- UBC+UBE2U complex activates [this gene product] [SIGNOR; PMID 34199813]
- UBC+UBE2V1 complex activates [this gene product] [SIGNOR; PMID 34199813]
- UBC+UBE2V2 complex activates [this gene product] [SIGNOR; PMID 34199813]
- UBC+UBE2W complex activates [this gene product] [SIGNOR; PMID 34199813]
- UBC+UBE2Z complex activates [this gene product] [SIGNOR; PMID 34199813]
- NANOG (Homeobox protein NANOG) induces transcription of [this gene product] [NTNU.Curated; PMID 21544581]
- POU5F1 (POU domain, class 5, transcription factor 1) induces transcription of [this gene product] [ExTRI, NTNU.Curated; PMID 21544581]
- SOX2 (Transcription factor SOX-2) induces transcription of [this gene product] [ExTRI, NTNU.Curated; PMID 21544581]
- SP1 (Transcription factor Sp1) induces transcription of [this gene product] [ExTRI, SIGNOR; PMID 23650532]
- TP53 (Cellular tumor antigen p53) represses transcription of [this gene product] [ExTRI, SIGNOR; PMID 23650532]
- Binding partners, no direction known: LHX3 [HPRD, SPIKE; PMID 10431247, 11882901]; LMO2 [DOMINO, HPRD, SPIKE; PMID 11882901, 10431247, 16189514]; UBE2D1 [BioGRID, HINT, Lit-BM-17, SPIKE; PMID 22596162, 19164295, 26926424, 30413534, 19549727]; UBE2D2 [HINT, SPIKE; PMID 32416094, 36114200, 19549727]; UBE2E1 [HINT, SPIKE; PMID 29235476, 19549727]; UBE2E2 [HINT, Lit-BM-17; PMID 32416094, 18073335, 19549727]

Intercellular roles and location: intracellular
NetPath pathways: Thymic stromal lymphopoietin (TSLP)
SignaLink pathways: TGF

Target: RLIM
Identifier: Q9NVW2
Protein name: E3 ubiquitin-protein ligase RLIM